Drug: Digoxin (JP19/USP)
KEGG drug D00298
Also called: Lanoxicaps (TN); Lanoxin (TN)

[Properties]
Formula: C41H64O14
Exact mass: 780.4296
Mol weight: 780.94

[Efficacy]
Cardiotonic

[Targets]
ATP1A

[Pathways of the targets]
Cardiac muscle contraction (hsa04260)
Adrenergic signaling in cardiomyocytes (hsa04261)

[Metabolism]
Transporter: ABCB1

[Class]
Cardiovascular agent
DG01703  Cardiotonic
DG01698  Cardiac glycoside
DG01697  Digitalis cardiac glycoside
DG01653  Antiarrhythmics
Transporter substrate
DG01665  ABCB1 substrate

[Products]
DIGOXIN (A-S Medication Solutions), DIGOXIN (A-S Medication Solutions), DIGOXIN (A-S Medication Solutions), DIGOXIN (A-S Medication Solutions), DIGOXIN (Amneal Pharmaceuticals NY LLC), DIGOXIN (Amneal Pharmaceuticals of New York LLC), DIGOXIN (Bryant Ranch Prepack), DIGOXIN (Bryant Ranch Prepack), DIGOXIN (Bryant Ranch Prepack), DIGOXIN (Cardinal Health), DIGOXIN (Cardinal Health), DIGOXIN (General Injectables and Vaccines), DIGOXIN (Golden State Medical Supply), DIGOXIN (HF Acquisition Co LLC), DIGOXIN (Hikma Pharmaceuticals USA), DIGOXIN (Jerome Stevens Pharmaceuticals), DIGOX (Lannett Company), DIGOXIN (Major Pharmaceuticals), DIGITEK (Mylan Institutional), DIGITEK (Mylan Pharmaceuticals), DIGOXIN (NCS HealthCare of KY), DIGOXIN (Northstar Rx LLC), DIGOXIN (NuCare Pharmaceuticals), DIGOXIN (NuCare Pharmaceuticals), DIGOX (Proficient Rx LP), DIGOXIN (REMEDYREPACK), DIGOXIN (REMEDYREPACK), DIGOXIN (REMEDYREPACK), DIGOXIN (Sandoz), DIGOXIN (Sun Pharmaceutical Industries), DIGOXIN (VistaPharm), DIGOXIN (West-Ward Pharmaceuticals Corp.), DIGOXIN (West-Ward Pharmaceuticals Corp.)

[Classification]
Anatomical Therapeutic Chemical (ATC) classification > C CARDIOVASCULAR SYSTEM > C01 CARDIAC THERAPY > C01A CARDIAC GLYCOSIDES > C01AA Digitalis glycosides > C01AA05 Digoxin
USP drug classification > Cardiovascular Agents > Antiarrhythmics > Vaughn Williams-Class V > Digoxin
USP drug classification > Cardiovascular Agents > Cardiovascular Agents, Other > Digoxin
Therapeutic category of drugs in Japan > 2  Agents affecting individual organs > 21  Cardiovascular agents > 211  Cardiotonics > 2113  Digitalis
Drug groups > Cardiovascular agent > DG01703  Cardiotonic > DG01698  Cardiac glycoside > DG01697  Digitalis cardiac glycoside
Drug groups > Cardiovascular agent > DG01653  Antiarrhythmics
Drug groups > Transporter substrate > DG01665  ABCB1 substrate
Drug classes > Cardiovascular agent > DG01653  Antiarrhythmics
Target-based classification of drugs > Enzymes > Hydrolases (EC3) > ATPase > ATP1A
Drugs listed in the Japanese Pharmacopoeia > Chemicals
Drug metabolizing enzymes and transporters [br08309.html] > Drug transporters

[Comment]
Digitalis glycoside
Same as: C06956
Therapeutic category: 2113
ATC code: C01AA05
Product: D00298<JP/US>

[Cross-references]
CAS: 20830-75-5
PubChem: 7847364
ChEBI: 4551
PDB-CCD: DGX[PDBj]
LigandBox: D00298
J-GLOBAL: J4.082G
